Regulator: HIR2
Species: Saccharomyces cerevisiae S288C
Database: Saccharomyces Genome Database
Regulator gene: YOR038C, Hir2p

Activated targets (4):
- GPG1 (YGL121C), Gpg1p
- XBP1 (YIL101C), Xbp1p
- NCA3 (YJL116C), SUN family protein NCA3
- GAC1 (YOR178C), protein phosphatase regulator GAC1
